segregation and condensation protein B
KEGG ortholog K06024
Symbol: scpB

Functional classification
* KEGG Orthology (KO) > Brite Hierarchies > Protein families: genetic information processing > Chromosome and associated proteins
* Chromosome and associated proteins > Prokaryotic type > Chromosome partitioning proteins > Condensin-like complex

Genes in model organisms
* Bacillus subtilis subsp. subtilis 168: spcB
* Mycobacterium tuberculosis H37Rv: scpB
* Pseudomonas aeruginosa PAO1: PA3197
* Synechocystis sp. PCC 6803: slr1577

Cross-references
* COG: COG1386

References
* Soppa J et al. Discovery of two novel families of proteins that are proposed to interact with prokaryotic SMC proteins, and characterization of the Bacillus subtilis family members ScpA and ScpB. Mol Microbiol 45:59-71 (2002) doi:10.1046/j.1365-2958.2002.03012.x
